QUOSP (cpd09286) in ModelSEED biochemistry

formula C27H28O17, charge -2, mass 626.0; SMILES O=c1c(O[C@@H]2O[C@H](CO)[C@@H](O)[C@H](O)[C@H]2O[C@@H]2O[C@H](CO)[C@@H](O)[C@H](O)[C@H]2O)c(-c2ccc(O)c(O)c2)oc2cc([O-])cc([O-])c12; InChIKey RDUAJIJVNHKTQC-UJECXLDQSA-L

Synonyms: 2-(3,4-dihydroxyphenyl)-3-[(2-O-beta-D-glucopyranosyl-beta-D-glucopyranosyl)oxy]-5-hydroxy-4-oxo-4H-chromen-7-olate; Baimaside; Quercetin 3-O-beta-D-glucosyl-(1->2)-beta-D-glucoside; Quercetin 3-O-sophoroside; Quercetin 3-beta-D-sophoroside; baimaside; quercetin 3-O-sophoroside; quercetin 3-O-beta-D-

KEGG C12667; MetaCyc CPD-14849; ChEBI 144438

Formed in:
- UDP-glucose + Isotrifoliin <=> UDP + H+ + QUOSP (rxn04627, EC 2.4.1.239)
- UDP-glucose + glucosyl 3-quercetin <=> UDP + H+ + QUOSP (rxn46920)
Consumed in:
- UDP-glucose + QUOSP <=> UDP + H+ + Quercetin 3-sophorotrioside (rxn04628, EC 2.4.1.240)
- UDP-L-rhamnose + QUOSP <=> UDP + quercetin 3-O-rhamnosyl(1->2)glucoside-7-O-rhamnoside (rxn46062)
- Caffeoyl-CoA + QUOSP <=> CoA + quercetin 3-O-[(6-O-[(E)-caffeoyl]-beta-D-glucosyl)-(1->2)-beta-D-glucoside] (rxn55000)